MNXR113114: (S)-squalene-2,3-epoxide hydro-lyase (dammarenediol-II forming)

Reaction: dammarenediol-II = (S)-2,3-epoxysqualene + H2O
Mass and charge balanced.
Compounds:
- dammarenediol-II (MNXM4560; chebi:62416), C30H52O2, charge 0, SMILES CC(C)=CCC[C@](C)(O)[C@H]1CC[C@]2(C)[C@@H]1CC[C@@H]1[C@@]3(C)CC[C@H](O)C(C)(C)[C@@H]3CC[C@]12C
- (S)-2,3-epoxysqualene (MNXM727928; chebi:15441), C30H50O, charge 0, SMILES CC(C)=CCC/C(C)=C/CC/C(C)=C/CC/C=C(\C)CC/C=C(\C)CC[C@@H]1OC1(C)C
- H2O (WATER; mnx:WATER), H2O, charge 0, SMILES [H]O[H]
EC numbers: 4.2.1.125 (dammarenediol II synthase)

The same reaction in each source database:
- KEGG R09701 ((S)-squalene-2,3-epoxide hydro-lyase (dammarenediol-II forming)): Dammarenediol-II <=> (S)-2,3-Epoxysqualene + H2O
- MetaCyc RXN-8885: dammarenediol II <= (3S)-2,3-epoxy-2,3-dihydrosqualene + H2O
- Rhea 30855: dammarenediol-II = (S)-2,3-epoxysqualene + H2O
- ModelSEED rxn16547 ((S)-squalene-2,3-epoxide hydro-lyase (dammarenediol-II forming); (3S)-2,3-epoxy-2,3-dihydrosqualene hydro-lyase (dammarenediol-II forming); 2,3-oxidosqualene (20S)-dammarenediol cyclase; DDS; R09701; dammarenediol II synthase; dammarenediol synthase): Dammarenediol II = H2O + Squalene 2,3-oxide
